Regulon: UxuR regulon
Organism: Mannheimia succiniciproducens MBEL55E
Source: RegPrecise 3
Regulator type: Transcription factor
Regulation mode: repressor
Size: 10 genes in 2 operons
Method: comparative genomics reconstruction; positions are relative to the first gene's start codon
Biological process: Glucuronate utilization
Effector: Glucuronate
Regulator family: GntR/Others
Regulator locus tag: MS0538
Regulog: UxuR - Pasteurellales

Regulated operons:
Operon uxuQ-uxuM-lfaA-uxuR-uxuA
  Sites: CAAATGGTATACCAAAAT at -178 (score 5); ATATTGGTTTACCAATTT at -63 (score 6.1)
  uxuQ (MS0541): predicted glucuronate TRAP transporter, small subunit
  uxuM (MS0540): predicted glucuronate TRAP transporter, large subunit
  lfaA (MS0539): Alpha-glucosidase (EC 3.2.1.20)
  uxuR (MS0538): Hexuronate utilization operon transcriptional repressor UxuR
  uxuA (MS0537): Mannonate dehydratase (EC 4.2.1.8)
Operon uxuP-uxuB-uxaC-kdgK-eda
  Site: AAATTGGTAAACCAATAT at -69 (score 6)
  uxuP (MS0542): predicted glucuronate TRAP transporter, periplasmic subunit
  uxuB (MS0543): D-mannonate oxidoreductase (EC 1.1.1.57)
  uxaC (MS0544): Uronate isomerase (EC 5.3.1.12)
  kdgK (MS0545): 2-dehydro-3-deoxygluconate kinase (EC 2.7.1.45)
  eda (MS0546): 2-dehydro-3-deoxyphosphogluconate aldolase (EC 4.1.2.14)
